Reactions of a pathway with the enzymes measured for them
1. D-Glutamate + Peptide <-> D-Glutamyl-peptide
2. ATP + L-Alanine + UDP-N-acetylmuramate <-> ADP + Phosphate + UDP-N-acetylmuramoyl-L-alanine
   UDP-N-acetylmuramate---L-alanine ligase (EC 6.3.2.8): Escherichia coli murC (P17952)
   activators (+): Ammonium sulfate
   cofactors: Mg2+
3. H2O + L-Glutamine <-> L-Glutamate + NH3
   glutaminase (EC 3.5.1.2): Arabidopsis thaliana ADCS (Q8LPN3); Aspergillus oryzae; Bacillus subtilis glsA2 (O07637), glsA1 (O31465), pdxS (P37527), pdxT (P37528); Escherichia coli ansB (P00805), glsA2 (P0A6W0), glmS (P17169), glsA1 (P77454); Homo sapiens GLS (O94925), GLS2 (Q9UI32); Lactococcus lactis pyrG (Q9CI75); Rattus norvegicus Gls2 (P28492); Saccharomyces cerevisiae SNO1 (Q03144), SNZ1 (Q03148)
   CTP synthase (EC 6.3.4.2): Escherichia coli pyrG (P0A7E5); Lactococcus lactis pyrG (Q9CI75)
   Pentosyltransferases (EC 2.4.2): Saccharomyces cerevisiae HIS7 (P33734)
   glutaminyl-tRNA synthase (glutamine-hydrolysing) (EC 6.3.5.7): Streptococcus pyogenes
   glutamin-(asparagin-)ase (EC 3.5.1.38): Acinetobacter glutaminasificans ansB (P10172)
   Ammonia-lyases (EC 2.4.2 4.3.1): Thermotoga maritima hisF (Q9X0C6), hisH (Q9X0C8)
   amidophosphoribosyltransferase (EC 2.4.2.14): Escherichia coli purF (P0AG16)
   activators (+): 1-(5'-Phosphoribosyl)-5-amino-4-imidazolecarboxamide; 5-(5-Phospho-D-ribosylaminoformimino)-1-(5-phosphoribosyl)-imidazole-4-carboxamide; ATP; D-erythro-1-(Imidazol-4-yl)glycerol 3-phosphate; GTP; L-Glutamyl-tRNA(Gln); N-(5'-Phospho-D-1'-ribulosylformimino)-5-amino-1-(5''-phospho-D-ribosyl)-4-imidazolecarboxamide; N-(hydroxyimino)-5-aminoimidazole-4-carboxamide; NH4+; Phosphate; Phosphoarabinitolyl-formimino-AICAR-phosphate
   inhibitors (-): Acivicin; Ampicillin; Bis-2-(5-phenylacetimido-1,2,4-thiadiazol-2-yl)ethyl sulfide; Mg2+; Mn2+; N-(5'-Phospho-D-1'-ribulosylformimino)-5-amino-1-(5''-phospho-D-ribosyl)-4-imidazolecarboxamide; Penicillin; Phosphate
   cofactors: Adenosine 5-O-(3-thiotriphosphate); UTP
4. L-Glutamine <-> D-Glutamine
5. D-Glutamine + D-Glutamyl-peptide <-> NH3 + 5-Glutamyl-D-glutamyl-peptide
6. ATP + D-Glutamate + UDP-N-acetylmuramoyl-L-alanine <-> ADP + Phosphate + UDP-N-acetylmuramoyl-L-alanyl-D-glutamate
   UDP-N-acetylmuramoyl-L-alanine---D-glutamate ligase (EC 6.3.2.9): Enterococcus faecalis murD (O07108); Escherichia coli murD (P14900); Haemophilus influenzae murD (P45063); Staphylococcus aureus murD (P0A091)
   activators (+): Acetate; Formate
   inhibitors (-): Acetate; Formate; [1(6-uridine diphospho)hexanamido](2,4-dicarboxybutyl)phosphinate
   cofactors: Mg2+
7. NAD+ + H2O + L-Glutamate <-> NADH + H+ + NH3 + 2-Oxoglutarate
   glutamate dehydrogenase [NAD(P)+] (EC 1.4.1.3): Bos taurus GLUD1 (P00366); Homo sapiens GLUD1 (P00367), GLUD2 (P49448); Mustela vison; Pyrococcus furiosus gdhA (P80319); Pyrococcus horikoshii gdhA (P0CL73); Rattus norvegicus Glud1 (P10860); Spermophilus richardsonii; Sulfolobus solfataricus gdhA-2 (P80053); Thermococcus kodakaraensis gdhA (O59650)
   glutamate dehydrogenase (EC 1.4.1.2): Bacillus subtilis rocG (P39633); Chlamydomonas reinhardtii gdh (Q7XXT3); Clostridium symbiosum; Dictyostelium discoideum gluD (Q54KB7); Escherichia coli gdhA (P00370); Laccaria bicolor; Mycobacterium smegmatis gdh (A0R1C2), garA (P9WJA9); Pyrobaculum islandicum Q9Y8I4
   glutamate dehydrogenase (NADP+) (EC 1.4.1.4): Salmonella typhimurium gdhA (P15111)
   activators (+): ADP; AMP; KCl; Leucine; NaCl; NaI; Sodium acetate
   inhibitors (-): ATP; Diethylstilbestrol; GTP; GarA; KCl; NaCl; NaI; Palmitoyl-CoA; Potassium nitrate; Sodium acetate; Sulfite
8. H2O + L-Glutamate + NADP+ <-> H+ + NADPH + NH3 + 2-Oxoglutarate
   glutamate dehydrogenase (NADP+) (EC 1.4.1.4): Chlamydomonas reinhardtii gdh (Q7XXT3); Escherichia coli gdhA (P00370); Pyrobaculum islandicum Q9Y8I4; Salmonella typhimurium gdhA (P15111)
   glutamate dehydrogenase [NAD(P)+] (EC 1.4.1.3): Pyrococcus furiosus gdhA (P80319); Pyrococcus horikoshii gdhA (P0CL73); Rattus norvegicus Glud1 (P10860); Squalus acanthias; Sulfolobus solfataricus gdhA-2 (P80053); Thermococcus kodakaraensis gdhA (O59650)
   cofactors: Mg2+
9. L-Glutamate <-> D-Glutamate
   glutamate racemase (EC 5.1.1.3): Aquifex pyrophilus murI (P56868); Bacillus anthracis Q81LA8, Q81UL8; Enterococcus faecalis murI (Q836J0); Enterococcus faecium; Escherichia coli murI (P22634); Helicobacter pylori murI (P56068); Lactobacillus fermentum murI (Q03469); Staphylococcus aureus; Streptococcus pyogenes; Thermotoga maritima aar (Q9X0Z7); Wolbachia pipientis aar (Q73GL9)
   inhibitors (-): (2R,4S)-2-Amino-4-(2-naphthyl)methyl pentanedioic acid; (2R,4S,E)-2-Amino-4-(3-phenylprop-2-enyl)pentanedioic acid; (4R,2S)-2-Cinnamyl-4-amino-5-hydroxypentanoic acid; 7-Isobutyl-5-methyl-2-(1-naphthylmethyl)-3-pyridin-4-yl-2H-pyrazolo[3,4-d]pyrimidine-4,6(5H,7H)-dione
   cofactors: Pyridoxal phosphate
10. L-Glutamate <-> Poly-gamma-D-glutamate
11. H2O + D-Glutamine <-> NH3 + D-Glutamate
12. D-Glutamine <-> D-Glutamyl-peptide
13. H2O + O2 + D-Glutamate <-> NH3 + H2O2 + 2-Oxoglutarate
   D-amino-acid oxidase (EC 1.4.3.3): Rhodosporidium toruloides DAO1 (P80324)
   D-aspartate oxidase (EC 1.4.3.1): Caenorhabditis elegans ddo-3 (O01739), ddo-1 (O45307), ddo-2 (Q19564); Homo sapiens DDO (Q99489)
   cofactors: FAD
14. D-Glutamate <-> H2O + 5-Oxo-D-proline

Pathway: D-Glutamine and D-Glutamate metabolism (SABIO-RK).
Class: Metabolism of Other Amino Acids